L-Hypoglycin (cpd05202) in ModelSEED biochemistry

formula C7H11NO2, charge 0, mass 141.0; SMILES C=C1C[C@H]1C[C@H]([NH3+])C(=O)[O-]; InChIKey OOJZCXFXPZGUBJ-WDSKDSINSA-N

Synonyms: 2-amino-3-(2-methylidenecyclopropyl)propanoic acid; Hypoglycin; Hypoglycin A; Hypoglycine A; L-beta-(methylenecyclopropyl)-alanine; hypoglycin; hypoglycin A; hypoglycine

KEGG C08287; MetaCyc CPD-9699

Formed in:
- L-Alanine + 2-methylene-alpha-oxocyclopropanepropanoic acid <=> Pyruvate + L-Hypoglycin (rxn25419, EC 2.6.1.-)
Consumed in:
- GSH + L-Hypoglycin <=> Cys-Gly + Hypoglycine B (rxn25402, EC 2.3.2.2)